Candidate Homo sapiens genes, from OCR of the figure and alias matching: GREM1, TAB1, SMAD5, SMAD1, SMAD7, SMAD6, SMURF1, SMAD4, RUNX2, DLX5

Caption: BMP signaling pathway in bone regeneration. BMP signaling is regulated by various binding proteins, such as Noggin, Grem1, Chordin, CHL, and Fellistatin, which act as antagonists to BMP activity. BMPs bind to type II receptors, leading to the transphosphorylation of type I receptors. This transphosphorylation event triggers both Smad-dependent and non-Smad-dependent signaling pathways. In the Smad-dependent pathway, phosphorylated R-Smad proteins (Smad1, 5, or 8) form complexes with Smad4 and translocate into the nuclei. Once in the nuclei, these complexes recruit co-factors and Runx2, a transcription factor that regulates osteogenic gene expression. Figure was reused from Wu et al.9
Paper: Bioinspired synthetic peptide-based biomaterials regenerate bone through biomimicking of extracellular matrix. Sareh Azadi, et al. J Tissue Eng. 2024;15(NA). PMC11635874, F2
Pathway figure: BMP signaling pathway in bone regeneration
